Compound: N-Formylmethionine
KEGG compound C03145
Also called: N-Formyl-L-methionine

## Properties
  Formula: C6H11NO3S
  Exact mass: 177.0460
  Mol weight: 177.22

## Reactions
  N-Formylmethionine + H2O <=> Formate + L-Methionine (R00653, EC 3.5.1.31)

## Pathways
  Cysteine and methionine metabolism (map00270)

## Classification
  Compounds with biological roles > Peptides > Amino acids > Other amino acids

## Cross-references
  CAS: 4289-98-9
  PubChem: 6033
  ChEBI: 16552
  PDB-CCD: FME[PDBj]
  J-GLOBAL: J208.507K
